Orc1 (MGI:MGI:1328337)
GO-CAM causal activity model. Organism: Mus musculus.

Annotated activities:
- Orc1 has DNA binding [author statement supported by traceable reference: PMID 10835370]
- Orc1 acts causally upstream of or within DNA replication [author statement supported by traceable reference: PMID 10835370]
Other statements:
- Orc1 (located in nucleus) [author statement supported by traceable reference: PMID 10835370]